USF2: innate immunity interactions
Curated in InnateDB. Organism: Homo sapiens.

USF2 physically associates with PLA2G4C promoter (physical association; PLA2G4C DNA). chromatin immunoprecipitation assay, bronchial epithelial cell line, PMID 22082005